A KEGG ortholog group

## Pathways
Plant hormone signal transduction (map04075)

This ortholog is auxin-responsive protein IAA.
KEGG ortholog K14484
Symbol: IAA

## Genes in model organisms
Arabidopsis thaliana (thale cress): IAA10, SHY2, AXR3, IAA12, IAA34, IAA5, IAA18, IAA6, IAA15, IAA32, IAA8, IAA13, IAA20, IAA16, IAA19, PAP1, IAA31, IAA2, IAA7, IAA30, IAA14, IAA1, IAA11, PAP2, IAA29, IAA28, ATAUX2-11, IAA9
Oryza sativa japonica (Japanese rice): 107281458, 136354246, IAA1, IAA5, IAA3, IAA6, IAA2, IAA20, IAA7, IAA8, IAA9, IAA10, IAA11, IAA12, IAA14, IAA15, IAA17, IAA18, IAA19, IAA21, IAA23, IAA24, IAA25, IAA26, 4350099, IAA29, IAA30, IAA31, IAA16

## References
Liscum E and Reed JW. Genetics of Aux/IAA and ARF action in plant growth and development. Plant Mol Biol 49:387-400 (2002) doi:10.1023/A:1015255030047
Tian Q et al. Arabidopsis SHY2/IAA3 inhibits auxin-regulated gene expression. Plant Cell 14:301-19 (2002) doi:10.1105/tpc.010283
